MNXR154177: reaction in the MetaNetX namespace

Reaction: S-adenosyl-L-homocysteine (MNXM1102167) + ubiquinone-8 (MNXM1368798) = S-adenosyl-L-methionine (MNXM1363767) + 2-Octaprenyl-3-methyl-6-methoxy- 1,4-benzoquinol (MNXM1363931)
Not balanced or not checked.

The same reaction in each source database:
- BiGG ABAH: S-Adenosyl-L-homocysteine + H+ + Ubiquinone-8 = 2-Octaprenyl-3-methyl-6-methoxy- 1,4-benzoquinol + S-Adenosyl-L-methionine
